carboxy-fusarin C (cpd31550) in ModelSEED biochemistry

formula C22H26NO7, charge -1, mass 416.45; SMILES C/C=C(\C=C(C)\C=C(C)\C=C\C=C(/C)C(=O)[C@]12O[C@H]1[C@@](O)(CCO)NC2=O)C(=O)[O-]; InChIKey XHUWOZSYNQDIPZ-WTMYMIRESA-M

MetaCyc CPD-18055

Formed in:
- 20-hydroxy-fusarin => carboxy-fusarin C (rxn42129)
Consumed in:
- S-Adenosyl-L-methionine + carboxy-fusarin C <=> S-Adenosyl-homocysteine + Fusarin C (rxn48537)